Causal activity model. Organism: Homo sapiens.

1. acetylcholine-gated monoatomic cation-selective channel activity, enabled by acetylcholine-gated channel complex (made of CHRNA3, CHRNB4) [direct assay: PMID 11118490]
   calcium(2+) (located in extracellular region) => calcium(2+) (located in cytoplasm) [PMID 11118490]
   occurs in: plasma membrane (part of urothelial cell) [PMID 31708116]
   part of: acetylcholine receptor signaling pathway (part of synaptic transmission involved in micturition) [PMID 11118490]
   small-molecule activator (+): nicotine

Gene products: CHRNA3, CHRNB4

Model: CHRNA3:CHRNB4 nAChR activity in synaptic transmission involved in micturition. (Human)